Disease: Neonatal hyperparathyroidism
KEGG disease H02030
Category: Endocrine and metabolic disease

Neonatal hyperparathyroidism (NHPT) is a disorder of calcium homeostasis that is associated with missense mutations of the calcium-sensing receptor. NHPT is characterized by marked elevation in serum calcium and parathyroid hormone (PTH) levels, skeletal demineralization, and parathyroid cellular hyperplasia that can be lethal without parathyroidectomy.

## Genes
* (NHPT) CASR (calcium sensing receptor)
* (HRPTTN) TRPV6 (transient receptor potential cation channel subfamily V member 6)

## Networks
* CaSR-PTH signaling (nt06318)

## Parent group
* Calcium sensing receptor (CASR) related disease

## Subgroups
* Transient neonatal hyperparathyroidism (HRPTTN)

## Classification
* Human diseases in ICD-11 classification > 05 Endocrine, nutritional or metabolic diseases > Endocrine diseases > Disorders of the parathyroids or parathyroid hormone system > 5A51  Hyperparathyroidism
* Pathway-based classification of diseases > Endocrine system > nt06318  CaSR-PTH signaling

## Cross-references
* ICD-11: 5A51.Y
* MeSH: C563375
* OMIM: 239200 618188

## References
* Bai M et al. Markedly reduced activity of mutant calcium-sensing receptor with an inserted Alu element from a kindred with familial hypocalciuric hypercalcemia and neonatal severe hyperparathyroidism. J Clin Invest 99:1917-25 (1997) PMID:9109436
* Pearce SH et al. Calcium-sensing receptor mutations in familial benign hypercalcemia and neonatal hyperparathyroidism. J Clin Invest 96:2683-92 (1995) PMID:8675635
* Suzuki Y et al. TRPV6 Variants Interfere with Maternal-Fetal Calcium Transport through the Placenta and Cause Transient Neonatal Hyperparathyroidism. Am J Hum Genet 102:1104-1114 (2018) doi:10.1016/j.ajhg.2018.04.006
